EC 6.5.1.B1: 2'-5' RNA ligase (NTP-independent) (BRENDA)

Greer, C.L.; Javor, B.; Abelson, J. RNA ligase in bacteria: formation of a 2',5' linkage by an Escherichia coli extract (1983), Cell, 33, 899-906.
Organisms: Escherichia coli
Substrates and products: 3'-half-tRNA molecule with a 5'-OH end + 5'-half-tRNA molecule with a 2',3'-cyclic phosphate end -> mature tRNA molecule containing a 2'-5'-phosphodiester bond (the reaction occurs possible through a one-step reaction involving hydrolysis of the 2',3'-cyclic phosphodiester bond and the simultaneous formation of a 2'-5'-phosphodiester bond. The reaction proceeds without added ATP or NAD+)

Arn, E.A.; Abelson, J.N. The 2'-5' RNA ligase of Escherichia coli. Purification, cloning, and genomic disruption (1996), J. Biol. Chem., 271, 31145-31153.
Organisms: Escherichia coli
Protein: thpR (P37025)
Natural substrates and products: the apparent requirement of Escherichia coli 2'-5' ligase for nucleoside modifications and the preference shown by this enzyme for a subset of Saccharomyces cerevisiae tRNA splicing substrates suggest that the Escherichia coli ligase is likely to act upon a tRNA or tRNA-like molecule in vivo. The tight binding of the RNA ligase to immobilized prokaryotic and eukaryotic tRNA provides evidence that the ligase recognizes a tRNA or tRNA-like substrate in vivo
Substrates and products: 3'-half-tRNA molecule with a 5'-OH end + 5'-half-tRNA molecule with a 2',3'-cyclic phosphate end <=> mature tRNA molecule containing a 2'-5'-phosphodiester bond (the reaction occurs possible through a one-step reaction involving hydrolysis of the 2',3'-cyclic phosphodiester bond and the simultaneous formation of a 2'-5'-phosphodiester bond. The reaction proceeds without added ATP or NAD+. The enzyme from Escherichia coli specifically ligates tRNA half-molecules (from Saccharomyces cerevisiae) containing nucleoside base modifications forming a 2'-5' phosphodiester bond at the ligated junction and shows a preference among different tRNA species, reversible in vitro. Yeast extract-modified pre-tRNATyr are the most active substrates tested for ligation by the Escherichia coli RNA ligase. tRNAPhe half-molecules produced by digestion of T7-transcribed pre-tRNAPhe with Saccharomyces cerevisiae tRNA splicing endonuclease are poorly ligated in Escherichia coli extracts)
Cofactors: the enzyme does not require a nucleoside triphosphate cofactor
Function: malfunction (cells lacking ligase activity grew normally under laboratory conditions); physiological function (the enzyme is involved in bacterial RNA processing)
Molecular weight: 19930 Da (calculated from sequence); 20000 Da (SDS-PAGE)
pH optimum: 7.8 (assay at)
Temperature optimum: 30 °C (assay at)
Cloning: expression in Escherichia coli. Moderate overexpression of the ligase protein lead to slower growth rates and a temperature-sensitive phenotype in both wild-type and RNA ligase knockout strains